SEMA3G (Homo sapiens): relations recorded in Comparative Toxicogenomics Database
Pathway Commons computed the links between genes from records about chemicals. Many just mean that two genes share a chemical or a treatment in the cited papers.

SEMA3G has its expression controlled by DLGAP1-AS2 [PMID 33656867]; INS [PMID 28628672]; NOG [PMID 27188386]; PPARG [PMID 16197558].
SEMA3G is affected by 17beta-estradiol [PMID 31614463]; 2,3,7,8-tetrachlorodibenzodioxine [PMID 20106945]; 3-isobutyl-1-methyl-7H-xanthine [PMID 28628672]; 4,4'-sulfonyldiphenol [PMID 27685785, 28628672]; Aflatoxin B2 alpha [PMID 30157460]; Arsenic Trioxide [PMID 24356939]; Delta(9)-tetrahydrocannabinol [PMID 29691375]; S-(1,2-dichlorovinyl)-L-cysteine [PMID 35811015]; aflatoxin B1 [PMID 30157460]; benzo[a]pyrene [PMID 21632981, 22316170, 27901495, 32417428]; benzo[e]pyrene [PMID 30157460]; bisphenol A [PMID 25181051, 31715268, 34947998]; carbamazepine [PMID 25979313]; ciglitazone [PMID 16197558]; cyclosporin A [PMID 25562108]; dexamethasone [PMID 25047013, 28628672]; diazinon [PMID 22964155]; dicrotophos [PMID 28302478]; dorsomorphin [PMID 27188386]; hexachlorocyclohexane [PMID 24356939]; indometacin [PMID 28628672]; leflunomide [PMID 28988120]; lipopolysaccharide [PMID 35811015]; methapyrilene [PMID 30157460]; nickel atom [PMID 24768652, 25583101].
SEMA3G is affected by ochratoxin A [PMID 24356939]; phenylmercury acetate [PMID 26272509, 27188386]; quercetin [PMID 21632981]; silicon dioxide [PMID 23806026]; triclosan [PMID 30510588]; tris(2-butoxyethyl) phosphate [PMID 29024780]; valproic acid [PMID 23179753, 25979313, 26272509, 27188386, 29427782].